Curated chemical-gene interactions, Comparative Toxicogenomics Database (part 40 of 41)
Organism: Mus musculus

- [the compound results in increased triglyceride biosynthetic process] which results in increased abundance of Triglycerides, in Serum (PMID 31747621)
- [Dietary Sucrose co-treated with the compound co-treated with bisphenol A co-treated with Diethylhexyl Phthalate co-treated with Tetrachlorodibenzodioxin co-treated with 2,4,5,2',4',5'-hexachlorobiphenyl] results in increased triglyceride biosynthetic process, in Liver (PMID 30722647)
- [Dietary Sucrose co-treated with the compound] results in increased triglyceride biosynthetic process, in Serum (PMID 30722647)
- [Dietary Sucrose co-treated with the compound] results in increased triglyceride biosynthetic process, in Liver (PMID 30722647)
- [Dietary Sugars co-treated with the compound co-treated with Streptozocin] results in increased triglyceride biosynthetic process, in Serum (PMID 31743741)
- [[Dietary Sugars co-treated with the compound co-treated with Streptozocin] results in increased triglyceride biosynthetic process] which results in increased abundance of Triglycerides, in Serum (PMID 31743741)
- esculetin inhibits the reaction [[the compound co-treated with Streptozocin] results in increased triglyceride biosynthetic process], in Liver (PMID 27769711)
- Exenatide inhibits the reaction [the compound results in increased triglyceride biosynthetic process], in Liver (PMID 30253173)
- ganoderic acid A inhibits the reaction [the compound results in increased triglyceride biosynthetic process], in Serum (PMID 29852127)
- ganoderic acid A inhibits the reaction [the compound results in increased triglyceride biosynthetic process], in Liver (PMID 29852127)
- gastrodin inhibits the reaction [the compound results in increased triglyceride biosynthetic process], in Liver (PMID 26634892)
- ginsenoside Re inhibits the reaction [the compound results in increased triglyceride biosynthetic process], in Blood (PMID 21971952)
- herbacetin inhibits the reaction [the compound results in increased triglyceride biosynthetic process], in Liver (PMID 29653099)
- Hymecromone inhibits the reaction [the compound results in increased triglyceride biosynthetic process], in Plasma (PMID 24661945)
- IFNA2 protein alternative form inhibits the reaction [the compound results in increased triglyceride biosynthetic process], in Liver (PMID 31299271)
- INT 131 inhibits the reaction [[the compound co-treated with Dietary Sugars] results in increased triglyceride biosynthetic process], in Liver (PMID 28611668)
- Lovastatin inhibits the reaction [the compound results in increased triglyceride biosynthetic process], in Blood (PMID 27208389)
- Lovastatin promotes the reaction [the compound results in increased triglyceride biosynthetic process], in Feces (PMID 29852127)
- Metformin inhibits the reaction [[[Dietary Sugars co-treated with the compound co-treated with Streptozocin] results in increased triglyceride biosynthetic process] which results in increased abundance of Triglycerides], in Serum (PMID 31743741)
- NFE2L2 protein affects the reaction [the compound results in decreased triglyceride biosynthetic process], in Serum (PMID 27311796)
- Particulate Matter promotes the reaction [the compound results in increased triglyceride biosynthetic process], in Serum (PMID 29571893)
- perilla seed oil inhibits the reaction [[[Dietary Sugars co-treated with the compound co-treated with Streptozocin] results in increased triglyceride biosynthetic process] which results in increased abundance of Triglycerides], in Serum (PMID 31743741)
- Plant Extracts inhibits the reaction [the compound results in increased triglyceride biosynthetic process], in Liver (PMID 31472226)
- Plant Extracts inhibits the reaction [the compound results in increased triglyceride biosynthetic process], in Serum (PMID 31472226)
- Plant Oils inhibits the reaction [the compound results in increased triglyceride biosynthetic process], in Blood (PMID 30597221)
- puag-haad inhibits the reaction [the compound results in increased triglyceride biosynthetic process], in Liver (PMID 29702089)
- Quercetin affects the reaction [the compound affects the reaction [APOE protein affects triglyceride biosynthetic process]], in Plasma (PMID 24017971)
- Quercetin inhibits the reaction [the compound results in increased triglyceride biosynthetic process], in Serum (PMID 22447684)
- Resveratrol inhibits the reaction [the compound results in increased triglyceride biosynthetic process], in Kidney (PMID 26423427)
- Rimonabant inhibits the reaction [the compound results in increased triglyceride biosynthetic process], in Blood (PMID 30910812)
- Rosiglitazone inhibits the reaction [[the compound co-treated with Dietary Sugars] results in increased triglyceride biosynthetic process], in Liver (PMID 28611668)
- sodium arsenite inhibits the reaction [the compound results in increased triglyceride biosynthetic process], in Plasma (PMID 28593471, 29387111, 29755549)
- sodium arsenite inhibits the reaction [the compound results in increased triglyceride biosynthetic process], in Liver (PMID 29755549)
- testosterone 17 beta-cypionate promotes the reaction [the compound results in increased triglyceride biosynthetic process], in Plasma (PMID 29704577)
- testosterone 17 beta-cypionate promotes the reaction [the compound results in increased triglyceride biosynthetic process], in Liver (PMID 29704577)
- [Tetrachlorodibenzodioxin co-treated with bisphenol A co-treated with 2,4,5,2',4',5'-hexachlorobiphenyl co-treated with Diethylhexyl Phthalate co-treated with the compound] results in increased triglyceride biosynthetic process, in Liver (PMID 23756648)
- Thymol inhibits the reaction [the compound results in increased triglyceride biosynthetic process], in Kidney (PMID 26680107)
- trigonelline inhibits the reaction [[Cholesterol, Dietary co-treated with the compound] results in increased triglyceride biosynthetic process], in Serum (PMID 30208301)
- 3-(4-(4-(3-methyl-1-phenyl-1H-pyrazol-5-yl)piperazin-1-yl)pyrrolidin-2-ylcarbonyl)thiazolidine inhibits the reaction [the compound results in decreased triglyceride homeostasis], in Plasma (PMID 32639145)
- 3-(4-(4-(3-methyl-1-phenyl-1H-pyrazol-5-yl)piperazin-1-yl)pyrrolidin-2-ylcarbonyl)thiazolidine inhibits the reaction [[the compound results in decreased triglyceride homeostasis] which results in increased abundance of Triglycerides], in Plasma (PMID 32639145)
- 5-(3-methoxy-5-(4-methoxystyryl)phenoxy)-2,2-dimethylpentanoic acid analog inhibits the reaction [the compound results in decreased triglyceride homeostasis], in Liver (PMID 30745416)
- 5-(3-methoxy-5-(4-methoxystyryl)phenoxy)-2,2-dimethylpentanoic acid analog inhibits the reaction [the compound results in decreased triglyceride homeostasis], in Serum (PMID 30745416)
- 5-(3-methoxy-5-(4-methoxystyryl)phenoxy)-2,2-dimethylpentanoic acid analog inhibits the reaction [[the compound results in decreased triglyceride homeostasis] which results in increased abundance of Triglycerides], in Liver (PMID 30745416)
- 5-(3-methoxy-5-(4-methoxystyryl)phenoxy)-2,2-dimethylpentanoic acid analog inhibits the reaction [[the compound results in decreased triglyceride homeostasis] which results in increased abundance of Triglycerides], in Serum (PMID 30745416)
- acanthoic acid inhibits the reaction [the compound results in decreased triglyceride homeostasis], in Liver (PMID 31421115)
- acanthoic acid inhibits the reaction [the compound results in decreased triglyceride homeostasis], in Serum (PMID 31421115)
- acanthoic acid inhibits the reaction [[the compound results in decreased triglyceride homeostasis] which results in increased abundance of Triglycerides], in Liver (PMID 31421115)
- acanthoic acid inhibits the reaction [[the compound results in decreased triglyceride homeostasis] which results in increased abundance of Triglycerides], in Serum (PMID 31421115)
- Anticholesteremic Agents inhibits the reaction [[the compound co-treated with Dietary Sucrose] results in decreased triglyceride homeostasis], in Liver (PMID 28275691)
- Anticholesteremic Agents inhibits the reaction [[[the compound co-treated with Dietary Sucrose] results in decreased triglyceride homeostasis] which results in increased abundance of Triglycerides], in Liver (PMID 28275691)
- Atorvastatin inhibits the reaction [[the compound affects triglyceride homeostasis] which results in increased abundance of Triglycerides], in Plasma (PMID 28554169)
- Atorvastatin inhibits the reaction [[the compound affects triglyceride homeostasis] which results in increased abundance of Triglycerides], in Liver (PMID 28554169)
- Bezafibrate inhibits the reaction [[the compound affects triglyceride homeostasis] which results in increased abundance of Triglycerides], in Plasma (PMID 28554169)
- Bezafibrate inhibits the reaction [[the compound affects triglyceride homeostasis] which results in increased abundance of Triglycerides], in Liver (PMID 28554169)
- Bezafibrate inhibits the reaction [[the compound affects triglyceride homeostasis] which results in increased abundance of Triglycerides], in Muscle, Skeletal (PMID 28554169)
- Cannabidiol analog inhibits the reaction [the compound results in decreased triglyceride homeostasis], in Plasma (PMID 30382123)
- Cannabidiol analog inhibits the reaction [[the compound results in decreased triglyceride homeostasis] which results in increased abundance of Triglycerides], in Plasma (PMID 30382123)
- carnosol inhibits the reaction [the compound results in decreased triglyceride homeostasis], in Serum (PMID 34678374)
- carnosol inhibits the reaction [[the compound results in decreased triglyceride homeostasis] which results in increased abundance of Triglycerides], in Serum (PMID 34678374)
- caryophyllene inhibits the reaction [[Lipopolysaccharides co-treated with the compound] results in decreased triglyceride homeostasis], in Serum (PMID 28624443)
- caryophyllene inhibits the reaction [[[Lipopolysaccharides co-treated with the compound] results in decreased triglyceride homeostasis] which results in increased abundance of Triglycerides], in Serum (PMID 28624443)
- [Choline deficiency co-treated with Amino Acids co-treated with the compound] results in decreased triglyceride homeostasis, in Serum (PMID 32579995)
- [[Choline deficiency co-treated with Amino Acids co-treated with the compound] results in decreased triglyceride homeostasis] which results in decreased abundance of Triglycerides, in Serum (PMID 32579995)
- Coptidis rhizoma extract inhibits the reaction [the compound results in decreased triglyceride homeostasis], in Blood, Serum (PMID 38103844)
- the compound affects triglyceride homeostasis, in Plasma (PMID 24275089)
- [the compound affects triglyceride homeostasis] which results in increased abundance of Triglycerides, in Plasma (PMID 28554169)
- [the compound affects triglyceride homeostasis] which results in increased abundance of Triglycerides, in Liver (PMID 28554169)
- [the compound affects triglyceride homeostasis] which results in increased abundance of Triglycerides, in Muscle, Skeletal (PMID 28554169)
- [the compound co-treated with Choline deficiency] results in decreased triglyceride homeostasis, in Liver (PMID 29246445)
- [the compound co-treated with Choline deficiency] results in decreased triglyceride homeostasis, in Serum (PMID 29246445)
- [[the compound co-treated with Choline deficiency] results in decreased triglyceride homeostasis] which results in decreased abundance of Triglycerides, in Serum (PMID 29246445)
- [[the compound co-treated with Choline deficiency] results in decreased triglyceride homeostasis] which results in increased abundance of Triglycerides, in Liver (PMID 29246445)
- [the compound co-treated with Dietary Sucrose] results in decreased triglyceride homeostasis, in Liver (PMID 28275691)
- [[the compound co-treated with Dietary Sucrose] results in decreased triglyceride homeostasis] which results in increased abundance of Triglycerides, in Liver (PMID 28275691)
- [the compound co-treated with Streptozocin] results in decreased triglyceride homeostasis, in Blood (PMID 29382564)
- [the compound co-treated with Streptozocin] results in decreased triglyceride homeostasis, in Plasma (PMID 29988851, 33812996)
- [the compound co-treated with Streptozocin] results in decreased triglyceride homeostasis, in Kidney (PMID 29988851)
- [the compound co-treated with Streptozocin] results in decreased triglyceride homeostasis, in Liver (PMID 33812996)
- [[the compound co-treated with Streptozocin] results in decreased triglyceride homeostasis] which results in increased abundance of Triglycerides, in Blood (PMID 29382564)
- [[the compound co-treated with Streptozocin] results in decreased triglyceride homeostasis] which results in increased abundance of Triglycerides, in Plasma (PMID 29988851, 33812996)
- [[the compound co-treated with Streptozocin] results in decreased triglyceride homeostasis] which results in increased abundance of Triglycerides, in Kidney (PMID 29988851)
- [[the compound co-treated with Streptozocin] results in decreased triglyceride homeostasis] which results in increased abundance of Triglycerides, in Liver (PMID 33812996)
- the compound results in decreased triglyceride homeostasis, in Liver (PMID 28673684, 29097212, 29935250)
- the compound results in decreased triglyceride homeostasis, in Serum (PMID 29097212, 29935250, 30745416)
- the compound results in decreased triglyceride homeostasis, in Plasma (PMID 30382123, 30713255, 32639145)
- the compound results in decreased triglyceride homeostasis, in Blood (PMID 29382564)
- the compound results in decreased triglyceride homeostasis, in Kidney (PMID 29988851)
- the compound results in decreased triglyceride homeostasis, in Blood, Serum (PMID 38103844)
- [the compound results in decreased triglyceride homeostasis] which results in increased abundance of Triglycerides, in Liver (PMID 28673684, 29097212, 29935250)
- [the compound results in decreased triglyceride homeostasis] which results in increased abundance of Triglycerides, in Serum (PMID 29097212, 29935250, 30745416)
- [the compound results in decreased triglyceride homeostasis] which results in increased abundance of Triglycerides, in Plasma (PMID 30382123, 30713255, 32639145)
- [the compound results in decreased triglyceride homeostasis] which results in increased abundance of Triglycerides, in Blood (PMID 29382564)
- [the compound results in decreased triglyceride homeostasis] which results in increased abundance of Triglycerides, in Kidney (PMID 29988851)
- Glucagon analog inhibits the reaction [[the compound co-treated with Streptozocin] results in decreased triglyceride homeostasis], in Plasma (PMID 29988851)
- Glucagon analog inhibits the reaction [[the compound co-treated with Streptozocin] results in decreased triglyceride homeostasis], in Kidney (PMID 29988851)
- Glucagon analog inhibits the reaction [[[the compound co-treated with Streptozocin] results in decreased triglyceride homeostasis] which results in increased abundance of Triglycerides], in Plasma (PMID 29988851)
- Glucagon analog inhibits the reaction [[[the compound co-treated with Streptozocin] results in decreased triglyceride homeostasis] which results in increased abundance of Triglycerides], in Kidney (PMID 29988851)
- Glucagon analog inhibits the reaction [the compound results in decreased triglyceride homeostasis], in Kidney (PMID 29988851)
- Glucagon analog inhibits the reaction [[the compound results in decreased triglyceride homeostasis] which results in increased abundance of Triglycerides], in Kidney (PMID 29988851)
- [imidacloprid co-treated with the compound] results in decreased triglyceride homeostasis, in Blood, Serum (PMID 33487623)
- [Lipopolysaccharides co-treated with the compound] results in decreased triglyceride homeostasis, in Serum (PMID 28624443)
- [[Lipopolysaccharides co-treated with the compound] results in decreased triglyceride homeostasis] which results in increased abundance of Triglycerides, in Serum (PMID 28624443)
- neohesperidin inhibits the reaction [[the compound affects triglyceride homeostasis] which results in increased abundance of Triglycerides], in Plasma (PMID 28554169)
- neohesperidin inhibits the reaction [[the compound affects triglyceride homeostasis] which results in increased abundance of Triglycerides], in Liver (PMID 28554169)
- neohesperidin inhibits the reaction [[the compound affects triglyceride homeostasis] which results in increased abundance of Triglycerides], in Muscle, Skeletal (PMID 28554169)
- NUS1 protein inhibits the reaction [[the compound co-treated with Streptozocin] results in decreased triglyceride homeostasis], in Plasma (PMID 33812996)
- NUS1 protein inhibits the reaction [[the compound co-treated with Streptozocin] results in decreased triglyceride homeostasis], in Liver (PMID 33812996)
- NUS1 protein inhibits the reaction [[[the compound co-treated with Streptozocin] results in decreased triglyceride homeostasis] which results in increased abundance of Triglycerides], in Liver (PMID 33812996)
- NUS1 protein inhibits the reaction [[[the compound co-treated with Streptozocin] results in decreased triglyceride homeostasis] which results in increased abundance of Triglycerides], in Plasma (PMID 33812996)
- obeticholic acid inhibits the reaction [the compound results in decreased triglyceride homeostasis], in Liver (PMID 30745416)
- obeticholic acid inhibits the reaction [the compound results in decreased triglyceride homeostasis], in Serum (PMID 30745416)
- obeticholic acid inhibits the reaction [[the compound results in decreased triglyceride homeostasis] which results in increased abundance of Triglycerides], in Liver (PMID 30745416)
- obeticholic acid inhibits the reaction [[the compound results in decreased triglyceride homeostasis] which results in increased abundance of Triglycerides], in Serum (PMID 30745416)
- perfluorooctane sulfonic acid promotes the reaction [the compound results in decreased triglyceride homeostasis], in Liver (PMID 32979393)
- perfluorooctane sulfonic acid promotes the reaction [[the compound results in decreased triglyceride homeostasis] which results in increased abundance of Triglycerides], in Liver (PMID 32979393)
- perfluorooctanoic acid inhibits the reaction [the compound results in decreased triglyceride homeostasis], in Liver (PMID 30711707)
- perfluorooctanoic acid inhibits the reaction [[the compound results in decreased triglyceride homeostasis] which results in increased abundance of Triglycerides], in Liver (PMID 30711707)
- Plant Extracts inhibits the reaction [the compound results in decreased triglyceride homeostasis], in Plasma (PMID 30713255)
- Plant Extracts inhibits the reaction [[the compound results in decreased triglyceride homeostasis] which results in increased abundance of Triglycerides], in Plasma (PMID 30713255)
- Silymarin inhibits the reaction [the compound results in decreased triglyceride homeostasis], in Plasma (PMID 30713255)
- Silymarin inhibits the reaction [[the compound results in decreased triglyceride homeostasis] which results in increased abundance of Triglycerides], in Plasma (PMID 30713255)
- tectorigenin inhibits the reaction [the compound results in decreased triglyceride homeostasis], in Serum (PMID 35390440)
- tectorigenin inhibits the reaction [the compound results in decreased triglyceride homeostasis], in Liver (PMID 35390440)
- tectorigenin inhibits the reaction [[the compound results in decreased triglyceride homeostasis] which results in increased abundance of Triglycerides], in Serum (PMID 35390440)
- tectorigenin inhibits the reaction [[the compound results in decreased triglyceride homeostasis] which results in increased abundance of Triglycerides], in Liver (PMID 35390440)
- tuberostemonine inhibits the reaction [the compound results in decreased triglyceride homeostasis], in Liver (PMID 37236577)
- 2-(2,5-difluorophenyl)-5-(2-(methylsulfonyl)-2,6-dihydropyrrolo(3,4-c)pyrazol-5(4H)-yl)tetrahydro-2H-pyran-3-amine inhibits the reaction [[the compound affects triglyceride metabolic process] which results in increased abundance of Triglycerides], in Serum (PMID 34533252)
- [APOE protein affects the susceptibility to the compound] which affects triglyceride metabolic process, in Serum (PMID 32976958, 34426332, 38237221)
- [APOE protein affects the susceptibility to the compound] which affects triglyceride metabolic process, in Liver (PMID 32976958)
- [[APOE protein affects the susceptibility to the compound] which affects triglyceride metabolic process] which affects the abundance of Triglycerides, in Serum (PMID 32976958, 38237221)
- [[APOE protein affects the susceptibility to the compound] which affects triglyceride metabolic process] which affects the abundance of Triglycerides, in Liver (PMID 32976958)
- Arsenic Trioxide inhibits the reaction [[[APOE protein affects the susceptibility to the compound] which affects triglyceride metabolic process] which affects the abundance of Triglycerides], in Serum (PMID 38237221)
- ATG5 protein affects the reaction [Escin inhibits the reaction [[the compound affects triglyceride metabolic process] which results in increased abundance of Triglycerides]], in Liver (PMID 36905866)
- Atorvastatin inhibits the reaction [[[APOE protein affects the susceptibility to the compound] which affects triglyceride metabolic process] which affects the abundance of Triglycerides], in Serum (PMID 32976958)
- Atorvastatin inhibits the reaction [[[APOE protein affects the susceptibility to the compound] which affects triglyceride metabolic process] which affects the abundance of Triglycerides], in Liver (PMID 32976958)
- Atorvastatin inhibits the reaction [[the compound affects triglyceride metabolic process] which results in increased abundance of Triglycerides], in Serum (PMID 36006763)
- bisphenol A promotes the reaction [[the compound affects triglyceride metabolic process] which results in increased abundance of Triglycerides], in Liver (PMID 32623698)
- bisphenol A promotes the reaction [[the compound affects triglyceride metabolic process] which results in increased abundance of Triglycerides], in Serum (PMID 33265944)
- [Cadmium Chloride results in increased abundance of Cadmium] promotes the reaction [[the compound affects triglyceride metabolic process] which results in increased abundance of Triglycerides], in Plasma (PMID 34516972)
- [Cholesterol, Dietary co-treated with the compound] affects triglyceride metabolic process, in Serum (PMID 32923658)
- [[Cholesterol, Dietary co-treated with the compound] affects triglyceride metabolic process] which results in decreased abundance of Triglycerides, in Serum (PMID 32923658)
- the compound affects triglyceride metabolic process, in Serum (PMID 31408376, 31730885, 32148030)
- the compound affects triglyceride metabolic process, in Liver (PMID 26400185, 31730885, 32623698)
- the compound affects triglyceride metabolic process, in Plasma (PMID 26847930, 32780721, 33421258)
- [the compound affects triglyceride metabolic process] which results in increased abundance of Triglycerides, in Serum (PMID 31408376, 31730885, 32148030)
- [the compound affects triglyceride metabolic process] which results in increased abundance of Triglycerides, in Liver (PMID 26400185, 31730885, 32623698)
- [the compound affects triglyceride metabolic process] which results in increased abundance of Triglycerides, in Plasma (PMID 26847930, 32780721, 33421258)
- [the compound co-treated with bisphenol AF] affects triglyceride metabolic process, in Liver (PMID 36632902)
- [[the compound co-treated with bisphenol AF] affects triglyceride metabolic process] which results in decreased abundance of Triglycerides, in Liver (PMID 36632902)
- [the compound co-treated with bisphenol F] affects triglyceride metabolic process, in Liver (PMID 36632902)
- [[the compound co-treated with bisphenol F] affects triglyceride metabolic process] which results in decreased abundance of Triglycerides, in Liver (PMID 36632902)
- [[the compound co-treated with bisphenol S] affects triglyceride metabolic process] which results in increased abundance of Triglycerides, in Liver (PMID 31683443)
- [the compound co-treated with Cholesterol, Dietary co-treated with Dietary Sucrose co-treated with Fructose] affects triglyceride metabolic process, in Serum (PMID 37271273)
- [[the compound co-treated with Cholesterol, Dietary co-treated with Dietary Sucrose co-treated with Fructose] affects triglyceride metabolic process] which results in increased abundance of Triglycerides, in Serum (PMID 37271273)
- [the compound co-treated with Cholesterol, Dietary co-treated with Dietary Sucrose co-treated with Fructose co-treated with Ethanol] affects triglyceride metabolic process, in Serum (PMID 37271273)
- [[the compound co-treated with Cholesterol, Dietary co-treated with Dietary Sucrose co-treated with Fructose co-treated with Ethanol] affects triglyceride metabolic process] which results in increased abundance of Triglycerides, in Serum (PMID 37271273)
- [the compound co-treated with perfluorooctane sulfonic acid] affects triglyceride metabolic process, in Liver (PMID 34464680)
- [[the compound co-treated with perfluorooctane sulfonic acid] affects triglyceride metabolic process] which results in increased abundance of Triglycerides, in Liver (PMID 34464680)
- [the compound co-treated with Streptozocin] affects triglyceride metabolic process, in Serum (PMID 33359794)
- [[the compound co-treated with Streptozocin] affects triglyceride metabolic process] which results in increased abundance of Triglycerides, in Serum (PMID 33359794)
- the compound inhibits the reaction [[the compound affects triglyceride metabolic process] which results in increased abundance of Triglycerides], in Plasma (PMID 26847930)
- the compound inhibits the reaction [[perfluorooctane sulfonic acid affects triglyceride metabolic process] which results in increased abundance of Triglycerides], in Liver (PMID 34464680)
- the compound promotes the reaction [[bisphenol A affects triglyceride metabolic process] which results in increased abundance of Triglycerides], in Liver (PMID 32623698)
- [the compound results in increased triglyceride metabolic process] which results in increased abundance of Triglycerides, in Liver (PMID 22227333)
- [Dietary Sucrose co-treated with the compound] affects triglyceride metabolic process, in Serum (PMID 32784060)
- [[Dietary Sucrose co-treated with the compound] affects triglyceride metabolic process] which results in increased abundance of Triglycerides, in Serum (PMID 32784060)
- Diethylhexyl Phthalate promotes the reaction [[[Streptozocin co-treated with the compound] affects triglyceride metabolic process] which results in increased abundance of Triglycerides], in Serum (PMID 33484791)
- endosulfan sulfate inhibits the reaction [[the compound affects triglyceride metabolic process] which results in increased abundance of Triglycerides], in Liver (PMID 33070067)
- Escin inhibits the reaction [[the compound affects triglyceride metabolic process] which results in increased abundance of Triglycerides], in Liver (PMID 36905866)
- evodiamine inhibits the reaction [[the compound affects triglyceride metabolic process] which results in increased abundance of Triglycerides], in Plasma (PMID 34902249)
- evodiamine inhibits the reaction [[the compound affects triglyceride metabolic process] which results in increased abundance of Triglycerides], in Liver (PMID 34902249)
- flavangenol inhibits the reaction [[the compound results in increased triglyceride metabolic process] which results in increased abundance of Triglycerides], in Liver (PMID 22227333)
- ginkgolide B inhibits the reaction [[[APOE protein affects the susceptibility to the compound] which affects triglyceride metabolic process] which affects the abundance of Triglycerides], in Serum (PMID 32976958)
- ginkgolide B inhibits the reaction [[[APOE protein affects the susceptibility to the compound] which affects triglyceride metabolic process] which affects the abundance of Triglycerides], in Liver (PMID 32976958)
- ginsenoside Rg3 inhibits the reaction [[[Streptozocin co-treated with the compound] affects triglyceride metabolic process] which results in increased abundance of Triglycerides], in Serum (PMID 39579577)
- ginsenoside Rh4 inhibits the reaction [[[the compound co-treated with Streptozocin] affects triglyceride metabolic process] which results in increased abundance of Triglycerides], in Serum (PMID 33359794)
- [INSR protein affects the susceptibility to the compound] which affects triglyceride metabolic process, in Serum (PMID 34801552)
- [[INSR protein affects the susceptibility to the compound] which affects triglyceride metabolic process] which results in increased abundance of Triglycerides, in Serum (PMID 34801552)
- lac dye inhibits the reaction [[the compound affects triglyceride metabolic process] which results in increased abundance of Triglycerides], in Plasma (PMID 36828244)
- lac dye inhibits the reaction [[the compound affects triglyceride metabolic process] which results in increased abundance of Triglycerides], in Liver (PMID 36828244)
- Metformin inhibits the reaction [[the compound affects triglyceride metabolic process] which results in increased abundance of Triglycerides], in Plasma (PMID 36375515)
- Metformin inhibits the reaction [[the compound affects triglyceride metabolic process] which results in increased abundance of Triglycerides], in Serum (PMID 36592823)

Compound: Dietary Fats (MeSH D004041)
